Organism: Arabidopsis thaliana
Source: PlantGSEA

Genes (21):
AT1G06580, AT1G22960, AT1G62590, AT1G62910, AT1G63070, AT1G63130, AT1G63400, AT1G64580, AT1G77405, AT3G16710, AT3G22470, AT4G19440, AT5G16640, AT5G41170, AtkdsA1, EMB2745, MIR400, NG1, RPF2, RPF3, ZIFL1

Predicted targets of ath-miR400 according to Breakfield et al., Genome Research 2011.

Set: BREAKFIELD_PREDICTED_ATH-MIR400
Predicted targets of ath-miR400 according to Breakfield et al., High-resolution experimental and computational profiling of tissue-specific known and novel miRNAs in Arabidopsis, Genome Research, 2011.
Authors: Liming Lai and Xijin Ge
Collection: miRNA
